Adenosylcobalamin biosynthesis in Pseudomonas fluorescens (strain SBW25)

Class: Cofactor biosynthesis

Member: Cobyric acid synthase, gene cobQ (PFLU_4486), UniProt C3K0Z0
  Function: Catalyzes amidations at positions B, D, E, and G on adenosylcobyrinic A,C-diamide. NH(2) groups are provided by glutamine, and one molecule of ATP is hydrogenolyzed for each amidation.
  Evidence for the pathway: by sequence model

Sub-pathway: adenosylcobalamin from cob(II)yrinate a,c-diamide
Step 7 of 7: Adenosylcobinamide-GDP ribazoletransferase, gene cobS (PFLU_4481), UniProt C3K0Y6, EC 2.7.8.26
  alpha-ribazole + adenosylcob(III)inamide-GDP = adenosylcob(III)alamin + GMP + H(+) [RHEA:16049]
  alpha-ribazole 5'-phosphate + adenosylcob(III)inamide-GDP = adenosylcob(III)alamin 5'-phosphate + GMP + H(+) [RHEA:23560]
  Cofactors: Mg(2+)
  Location: Cell inner membrane; Multi-pass membrane protein
  Function: Joins adenosylcobinamide-GDP and alpha-ribazole to generate adenosylcobalamin (Ado-cobalamin). Also synthesizes adenosylcobalamin 5'-phosphate from adenosylcobinamide-GDP and alpha-ribazole 5'-phosphate.
  Evidence for the pathway: by sequence model

Sub-pathway: precorrin-2 from uroporphyrinogen III
Step 1 of 1: Siroheme synthase, gene cysG (PFLU_3796), UniProt C3JY53, EC 2.1.1.107, 1.3.1.76, 4.99.1.4
  uroporphyrinogen III + 2 S-adenosyl-L-methionine = precorrin-2 + 2 S-adenosyl-L-homocysteine + H(+) [RHEA:32459]
  precorrin-2 + NAD(+) = sirohydrochlorin + NADH + 2 H(+) [RHEA:15613]
  siroheme + 2 H(+) = sirohydrochlorin + Fe(2+) [RHEA:24360]
  Function: Multifunctional enzyme that catalyzes the SAM-dependent methylations of uroporphyrinogen III at position C-2 and C-7 to form precorrin-2 via precorrin-1. Then it catalyzes the NAD-dependent ring dehydrogenation of precorrin-2 to yield sirohydrochlorin. Finally, it catalyzes the ferrochelation of sirohydrochlorin to yield siroheme.
  Evidence for the pathway: by sequence model

Sub-pathway: sirohydrochlorin from precorrin-2
Step 1 of 1: Siroheme synthase, gene cysG (PFLU_3796), UniProt C3JY53, EC 2.1.1.107, 1.3.1.76, 4.99.1.4
  uroporphyrinogen III + 2 S-adenosyl-L-methionine = precorrin-2 + 2 S-adenosyl-L-homocysteine + H(+) [RHEA:32459]
  precorrin-2 + NAD(+) = sirohydrochlorin + NADH + 2 H(+) [RHEA:15613]
  siroheme + 2 H(+) = sirohydrochlorin + Fe(2+) [RHEA:24360]
  Function: Multifunctional enzyme that catalyzes the SAM-dependent methylations of uroporphyrinogen III at position C-2 and C-7 to form precorrin-2 via precorrin-1. Then it catalyzes the NAD-dependent ring dehydrogenation of precorrin-2 to yield sirohydrochlorin. Finally, it catalyzes the ferrochelation of sirohydrochlorin to yield siroheme.
  Evidence for the pathway: by sequence model
